CSNK1A1
Mus musculus, iPTMnet

Note: the organism is that of the substrates

Substrates (phosphorylation sites) (1):
- Nlrp3 (NLR family, pyrin domain containing 3): S803 (UniProt); PMID 34615873
